Organisms with evidence: not recorded in this copy
Source: MetaCyc
The source copy stores no step order; order and directions below are inferred from shared metabolites.

Steps:
1. γ-butyrobetaine [out] => γ-butyrobetaine
   enzyme: gamma-butyrobetaine transporter, gene not recorded
2. γ-butyrobetaine + acetyl-CoA => γ-butyrobetainyl-CoA + acetate (EC 2.3.1.-)
   enzyme: gamma-butyrobetaine CoA transferase, gene not recorded
3. γ-butyrobetainyl-CoA => crotonyl-CoA + trimethylamine (EC 4.3.99.M6)
   enzyme: gamma-butyrobetainyl-CoA dehydrogenase (trimethylamine-cleaving), gene not recorded
4. crotonyl-CoA + H2O => crotonate + coenzyme A + H+ (EC 3.1.2.-)
   enzyme: crotonyl-CoA thioesterase, gene not recorded

This is the pathway γ-butyrobetaine degradation I

Identifier: PWY-8337
Synonyms: γ-butyrobetaine degradation I
Pathway class: Amide, Amidine, Amine, and Polyamine Degradation; γ-butyrobetaine degradation
Expected taxonomic range: Bacteria
